Myosin thick filament
KEGG network element N01817, Homo sapiens
Type: Reference

## Definition
Actin_thin_filament == (MYH+MYL+MYBP) == TTN == (MYOM,TCAP) == M-band,Z-disc

## Steps
1) Actin_thin_filament forms a complex with (MYH+MYL+MYBP) ((MYH1, MYH2, MYH3, MYH4, MYH6, MYH7, MYH7B, MYH8, MYH11, MYH13, MYH15)+(MYL1, MYL2, MYL3, MYL4, MYL5, MYL7, MYL9, MYL11)+(MYBPC1, MYBPC2, MYBPC3, MYBPH, MYBPHL)).
2) (MYH+MYL+MYBP) forms a complex with TTN.
3) TTN forms a complex with (MYOM,TCAP) (((MYOM1, MYOM2, MYOM3), TCAP)).
4) (MYOM,TCAP) forms a complex with M-band,Z-disc.

## Genes
MYH1; myosin heavy chain 1 (GeneID 4619)
MYH2; myosin heavy chain 2 (GeneID 4620)
MYH3; myosin heavy chain 3 (GeneID 4621)
MYH4; myosin heavy chain 4 (GeneID 4622)
MYH6; myosin heavy chain 6 (GeneID 4624)
MYH7; myosin heavy chain 7 (GeneID 4625)
MYH7B; myosin heavy chain 7B (GeneID 57644)
MYH8; myosin heavy chain 8 (GeneID 4626)
MYH11; myosin heavy chain 11 (GeneID 4629)
MYH13; myosin heavy chain 13 (GeneID 8735)
MYH15; myosin heavy chain 15 (GeneID 22989)
MYL1; myosin light chain 1 (GeneID 4632)
MYL2; myosin light chain 2 (GeneID 4633)
MYL3; myosin light chain 3 (GeneID 4634)
MYL4; myosin light chain 4 (GeneID 4635)
MYL5; myosin light chain 5 (GeneID 4636)
MYL7; myosin light chain 7 (GeneID 58498)
MYL9; myosin light chain 9 (GeneID 10398)
MYL11; myosin light chain 11 (GeneID 29895)
MYBPC1; myosin binding protein C1 (GeneID 4604)
MYBPC2; myosin binding protein C2 (GeneID 4606)
MYBPC3; myosin binding protein C3 (GeneID 4607)
MYBPH; myosin binding protein H (GeneID 4608)
MYBPHL; myosin binding protein H like (GeneID 343263)
TTN; titin (GeneID 7273)
MYOM1; myomesin 1 (GeneID 8736)
MYOM2; myomesin 2 (GeneID 9172)
MYOM3; myomesin 3 (GeneID 127294)
TCAP; titin-cap (GeneID 8557)

## Network maps
Cytoskeleton in muscle cells (nt06539)

## Pathways
Cytoskeleton in muscle cells (hsa04820)

## References
Henderson CA et al. Overview of the Muscle Cytoskeleton. Compr Physiol 7:891-944 (2017) doi:10.1002/cphy.c160033
Smith LR et al. Systems analysis of biological networks in skeletal muscle function. Wiley Interdiscip Rev Syst Biol Med 5:55-71 (2013) doi:10.1002/wsbm.1197
Sarantitis I et al. The cytoskeleton of the cardiac muscle cell. Hellenic J Cardiol 53:367-79 (2012)
